SynGO synapse annotation of Itpr1
Organism: Mus musculus
Type: Gene Ontology causal activity model
Rationale: To study synaptic plasticity, the authors correlated pre- and postsynaptic activation using a train of stimuli (16s, 5 Hz) delivered to one Schaffer collateral/commissural input that was paired with a postsynaptic injection of a spike-inducing depolarizing current. Two conditions were studied: (1) when the onset of EPSPs was about 20 ms after postsynaptic spiking, the EPSC amplitude of both stimulated (homosynaptic) and non-stimulated (heterosynaptic) inputs showed a persistent reduction following the correlated activation (LTD protocol) and (2) when the onset of EPSPs was about 5 ms before postsynaptic spiking, the EPSC amplitude of the homosynaptic input showed a persistent increase in amplitude whereas the one of the heterosynaptic input was not affected (LTP protocol). Functional blockade of IP3R1 by postsynaptic loading of a monoclonal antibody against IP3R1 or genetic deletion of IP3R1 using IP3R1-deficient mice impacted both conditions: when studying LTD (1) lacking IP3R1 function led to a conversion of homosynaptic LTD to LTP and eliminated heterosynaptic LTD. When studying LTP (2) a significant enhancement of homosynaptic LTP was observed, resulting in even higher potentiation. Therefore, IP3R1 presents a role in regulating Ca2+ release from internal stores in the postsynaptic neuron, which can control polarity and magnitude of postsynaptic plasticity.. Experimental description: "Mice lacking type1 InsP3Rs and wild-type littermates (20-23 days) were anaesthetized..."
Gene products: Itpr1

Annotated activities:
1. inositol 1,4,5-trisphosphate receptor activity involved in regulation of postsynaptic cytosolic calcium levels, enabled by Itpr1 [electrophysiology assay, knockout, pharmacological assay: PMID 11117745]
   occurs in: Schaffer collateral - CA1 synapse [PMID 11117745]